Type: chemical
Organism: Homo sapiens

Targets:
1. [this chemical] down-regulates the activity of HTR1A by chemical inhibition. PMID 9760039

Regulator: tertatolol
Identifier: CHEBI:135244